Automatic matches of the figure's words to Homo sapiens gene names (unchecked): WNK4, STK39, NEDD4L, MUC7

Caption: Model of the effect of dietary Mg2+ deficiency on total Na+-Cl− cotransporter (tNCC) in the setting of hypokalemia. With-no-lysine (K) kinase-4 (WNK4)-STE20/SPS-1-related proline/alanine-rich kinase (SPAK) is the major signaling pathway to activate NCC, whereas E3 ubiquitin-protein ligase neuronal precursor cell developmentally downregulated 4-2 (NEDD4-2) plays a key role in the catabolism of NCC. It is well established that dietary K+ deficiency activates NCC by phosphorylation through the WNK4-SPAK signaling pathway along the distal convoluted tubule. During K+ deficiency, NEDD4-2 spares NCC and mainly targets the epithelial Na+ channel. Dietary Mg2+ deficiency downregulates NCC, possibly through NEDD4-2. In the state of both Mg2+ and K+ deficiency, downregulation of NCC abundance, due to Mg2+ deficiency, prevents K+ deficiency-mediated NCC activation by phosphorylation through WNK4-SPAK. The effect of Mg2+ deficiency on NCC is independent of WNK4 and SPAK.
Paper: Mg2+ restriction downregulates NCC through NEDD4-2 and prevents its activation by hypokalemia. Mohammed Z. Ferdaus, et al. Am J Physiol Renal Physiol. 2019 Oct 1;317(4):F825-F838. PMC6843039, F7
Pathway figure: The effect of dietary Mg2+ deficiency on total Na+-Cl− cotransporter (tNCC) in the setting of hypokalemia
